Compound: 2'-Hydroxy-beta-oxodihydrochalcone
KEGG compound C22066

Properties
  Formula: C15H12O3
  Exact mass: 240.0786
  Mol weight: 240.25

Reactions
  UDP-glucose + 2'-Hydroxy-beta-oxodihydrochalcone <=> UDP + 3'-(beta-D-Glucopyranosyl)-2'-hydroxy-beta-oxodihydrochalcone (R12290, EC 2.4.1.360)

Comment
  Generic compound in reaction hierarchy

Cross-references
  PubChem: 384585126
